MNXR158601: HMR 2772

Reaction: (R)-carnitine (MNXM1105737) [side 1] + (13Z,16Z)-docosadienoylcarnitine (MNXM149276) [side 2] = (R)-carnitine (MNXM1105737) [side 2] + (13Z,16Z)-docosadienoylcarnitine (MNXM149276) [side 1]
Mass and charge balanced. Transport between compartments.
Compounds:
- (R)-carnitine (MNXM1105737; chebi:16347), C7H15NO3, charge 0, SMILES C[N+](C)(C)C[C@H](O)CC(=O)[O-]
- (13Z,16Z)-docosadienoylcarnitine (MNXM149276; chebi:73120), C29H53NO4, charge 0, SMILES CCCCC/C=C\C/C=C\CCCCCCCCCCCC(=O)OC(CC(=O)[O-])C[N+](C)(C)C

The same reaction in each source database:
- BiGG HMR_2772 (HMR 2772): L-Carnitine [cytosol] + 13Z,16Z-Docosadienoylcarnitine [mitochondrion] = L-Carnitine [mitochondrion] + 13Z,16Z-Docosadienoylcarnitine [cytosol]
